Urea degradation in Teredinibacter turnerae (strain ATCC 39867 / T7901)

Class: Nitrogen metabolism

Sub-pathway: CO(2) and NH(3) from urea (urease route)
Step 1 of 1: Urease subunit gamma, gene ureA (TERTU_4208), UniProt C6AR50, EC 3.5.1.5
  urea + 2 H2O + H(+) = hydrogencarbonate + 2 NH4(+) [RHEA:20557]
  Location: Cytoplasm
  Evidence for the pathway: by sequence model
Step 1 of 1: Urease subunit beta, gene ureB (TERTU_4207), UniProt C5BUP0, EC 3.5.1.5
  urea + 2 H2O + H(+) = hydrogencarbonate + 2 NH4(+) [RHEA:20557]
  Location: Cytoplasm
  Evidence for the pathway: by sequence model
Step 1 of 1: Urease subunit alpha, gene ureC (TERTU_4206), UniProt C5BUN9, EC 3.5.1.5
  urea + 2 H2O + H(+) = hydrogencarbonate + 2 NH4(+) [RHEA:20557]
  Cofactors: Ni cation
  Location: Cytoplasm
  Evidence for the pathway: by sequence model
